Regulated operon: spoIVFAB
Species: Bacillus subtilis 168
Database: DBTBS 4.1

Genes
Genes Synonyms Direction Genome position Function COG ID
spoIVFA spoVL - 2856832..2857626 COG0739M
spoIVFB
- 2855973..2856839 COG1994R

Operon evidence: transcriptional fusions
Reference: Cutting S, et al. (1991)
Comments: The transcriptional fusions show that the transcript does not extend more than 74 base pairs from the spoIVFB stop codon.

Promoters

Binding factor Regulation Location Absolute position Binding seq.(cis-element) Experimental evidence
SigE Promoter -46:+6 2857651..2857702 TTCTTGACTAAACCGAATATTTGCCATGGACAAGACATATGATGTACAAACC Cutting S, et al. (1991): PE RG
SpoIIID Negative ND ND ND Eichenberger P, et al. (2004): GS AR

Terminator

Terminator sequence Absolute position Position from stop codon Free energy [kcal/mol] Downstream of
CTAAAACTGATTGACAAACGCCTTGTATTTTGGTATATTTTTTAATGTTATG
     >>>>>>>>>>>>     <<<<<<<<<<<<
2855943..2855971
2..30
-9.1
spoIVFB
